phosphatidylinositol biosynthesis II (eukaryotes)

Organisms with evidence: Saccharomyces cerevisiae, Homo sapiens, Arabidopsis thaliana
Source: MetaCyc

Reaction steps:
1. a CDP-diacylglycerol + myo-inositol => a 1-phosphatidyl-1D-myo-inositol + CMP + H+ (EC 2.7.8.11; 2.7.8.11-RXN)
   enzyme: CDP-diacylglycerol:myo-inositol phosphatidyltransferase, gene not recorded (protein AtPIS1); cofactors: Mn2+, Mg2+
   enzyme: phosphatidylinositol synthase [Saccharomyces cerevisiae], encoded by PIS1 (YPR113W)
   enzyme: phosphatidylinositol synthase [Homo sapiens], encoded by CDIPT (O14735); activated by Mg2+, Mn2+; inhibited by diphosphate, Zn2+, phosphate, Ca2+; located in endoplasmic reticulum membrane, Golgi membrane
   enzyme: CDP-diacylglycerol:myo-inositol phosphatidyltransferase [Arabidopsis thaliana], encoded by AtPIS1

Genes (3): PIS1, CDIPT, AtPIS1

Identifier: PWY-7625
Synonyms: L-1-phosphatidyl-inositol biosynthesis II (eukaryotes)
Pathway class: Phosphatidylinositol Biosynthesis
Linked pathways: a CDP-diacylglycerol -> CDP-diacylglycerol biosynthesis I; myo-inositol -> myo-inositol biosynthesis
Expected taxonomic range: Eukaryota
